EC 2.4.1.129: peptidoglycan glycosyltransferase (BRENDA) (part 1 of 4)
Reaction: [GlcNAc-(1->4)-Mur2Ac(oyl-L-Ala-gamma-D-Glu-L-Lys-D-Ala-D-Ala)]n-diphosphoundecaprenol + GlcNAc-(1->4)-Mur2Ac(oyl-L-Ala-gamma-D-Glu-L-Lys-D-Ala-D-Ala)-diphosphoundecaprenol = [GlcNAc-(1->4)-Mur2Ac(oyl-L-Ala-gamma-D-Glu-L-Lys-D-Ala-D-Ala)]n+1-diphosphoundecaprenol + undecaprenyl diphosphate
Class: Transferases > Glycosyltransferases > Hexosyltransferases
Synonyms: bacterial cell wall glycosyltransferase, bactoprenyldiphospho-N-acetylmuramoyl-(N-acetyl-D-glucosaminyl)-pentapeptide:peptidoglycan N-acetylmuramoyl-N-acetyl-D-glucosaminyltransferase, bifunctional penicillin-binding protein, class A penicillin-binding protein, ftsI +AHw-gene name+AHwAfA-, glycosyltransferase, peptidoglycan, glycosyltransferase/acyltransferase penicillin-binding protein 4, MGT, monofunctional glycosyltransferase, MtgA, murein synthase, PBP, PBP 1a, PBP 2b, PBP 2x, PBP 3, PBP-1A, PBP-1B, PBP-1C, PBP-2, PBP1, PBP1a, PBP1b, PBP1c, PBP2, PBP2A, PBP2b, PBP2c, PBP2d, PBP3, PBP4, PBP7, PBP8, PBPA, penicillin binding protein 1b, penicillin-binding protein, penicillin-binding protein 1a, penicillin-binding protein 1B, penicillin-binding protein 2, penicillin-binding protein 3, peptidoglycan transglycosylase, PG-II, PGT, SpoIID
MetaCyc pathways: peptidoglycan biosynthesis I (meso-diaminopimelate containing); peptidoglycan biosynthesis II (staphylococci); peptidoglycan biosynthesis III (mycobacteria); peptidoglycan biosynthesis IV (Enterococcus faecium); peptidoglycan biosynthesis V (beta-lactam resistance); peptidoglycan maturation (meso-diaminopimelate containing)

Protein:
- Priestia megaterium, Priestia megaterium 899, Staphylococcus aureus, Staphylococcus aureus SAK 101, Escherichia coli, Escherichia coli JA200/pLC19-19, Streptococcus pneumoniae, Streptococcus pneumoniae R6cwl, Listeria monocytogenes, Aquifex aeolicus, Enterococcus faecalis, Escherichia coli BAS849, Helicobacter pylori, Bacillus subtilis, Caulobacter vibrioides, Cereibacter sphaeroides, Mycobacterium tuberculosis, Staphylococcus aureus NCTC 8325, Escherichia coli imp, Staphylococcus aureus ATCC 29213 [Taku 1982, Park 1984, Nakagawa 1984, Park 1985, Van Heijenoort 2001, Chandrakala 2004, Garneau 2004, Meisel 2003, Bertsche 2005, Terrak 1999, Ramachandran 2006, Fraipont 2006, Zhang 2007, Zawadzka-Skomial 2006, Terrak 2006, Yuan 2007, Terrak 2008a, Lovering 2008a, Wang 2008, Perlstein 2010, Terrak 2008b, Lovering 2008b, Morlot 2010, Mesleh 2016, Dahmane 2018]
- K12, strains JST975srev61/pLC26-6 (F- mrcB mreA recA); Escherichia coli [Ishino 1981]
- MRSA; Staphylococcus aureus [Mesleh 2016]
- gene PBP2; Bacillus subtilis, Staphylococcus aureus, Staphylococcus aureus ATCC 29213 [Wang 2014]
- isolated glycosyltransferase module of PBP1b; Escherichia coli [Barrett 2004]
- methicillin resistant, gene mtgA; Staphylococcus aureus [Bury 2015]
- strain ATCC 49247 and beta-lactamase-negative ampicillin-resistant and beta-lactamase-positive amoxicillin-clavulanic acid-resistant strains; Haemophilus influenzae [Shuel 2009]
- strains 16 M and 16 MDELTApbp1C; Brucella melitensis [Bandara 2009]
- strains LMC500 and EJ801; Escherichia coli [Derouaux 2008]
- synonym M. lysodeikticus; Micrococcus luteus, Micrococcus luteus SM1 [Park 1984]
- ftsI (G3XD46); Pseudomonas aeruginosa [de Leon 2010]
- mrcA (O66874); Aquifex aeolicus [Yuan 2008]
- mrcB (P02919); Escherichia coli [Sung 2009, Egan 2015, Wang 2020, Egan 2016]
- O85665; Neisseria gonorrhoeae [Stefanova 2003]
- pbp2A (A0A0H2URT5), penA (P0A3M5); Streptococcus pneumoniae, Streptococcus pneumoniae ATCC BAA-334 [Tsui 2016]
- penA (P0A3M5), pbpX (P14677), Q4TUQ8 (penA (P0A3M5): clonal groups Poland23F-16 (strain ATCC BAA-343) and Poland6B-20 (strain ATCC BAA-612); pbpX (P14677): clonal groups Poland23F-16 (strain ATCC BAA-343) and Poland6B-20 (strain ATCC BAA-612); Q4TUQ8: clonal groups Poland23F-16 (strain ATCC BAA-343) and Poland6B-20 (strain ATCC BAA-612)); Streptococcus pneumoniae [Izdebski 2008]
- TM_0886 (Q9WZY8); Thermotoga maritima [Offant 2006]
- W8U4T4; Staphylococcus aureus [Karinou 2019]

Natural substrates and products:
- lipid II, i.e. undecaprenyl-diphosphoryl-MurNAc(pentapeptide)-GlcNAc, is polymerized by the glycosyltransferase reaction, under the release of undecaprenol diphosphate; Escherichia coli [Egan 2015]
- natural substrate is lipid II; Escherichia coli [Egan 2016]
- overproduction of the inactive PBP1B variants causes lysis of wild-type cells; Escherichia coli [Meisel 2003]
- penicillin-binding protein 1b is the key enzyme responsible for the formation of the polysaccharide backbone of the peptidoglycan as well as for cross-linking of its peptide portion; Escherichia coli [Garneau 2004]
- [GlcNAc-(1-4)-Mur2Ac(oyl-L-Ala-gamma-D-Glu-L-Lys-D-Ala-D-Ala)]n-diphosphoundecaprenol + GlcNAc-(1-4)-Mur2Ac(oyl-L-Ala-gamma-D-Glu-L-Lys-D-Ala-D-Ala)-diphosphoundecaprenol -> [GlcNAc-(1-4)-Mur2Ac(oyl-L-Ala-gamma-D-Glu-L-Lys-D-Ala-D-Ala)]n+1-diphosphoundecaprenol + undecaprenyl diphosphate; Brucella melitensis [Bandara 2009]
- [GlcNAc-(1-4)-Mur2Ac(oyl-L-Ala-gamma-D-Glu-L-Lys-D-Ala-D-Ala)]n-diphosphoundecaprenol + GlcNAc-(1-4)-Mur2Ac(oyl-L-Ala-gamma-D-Glu-L-Lys-D-Ala-D-Ala)-diphosphoundecaprenol -> [GlcNAc-(1-4)-Mur2Ac(oyl-L-Ala-gamma-D-Glu-L-Lys-D-Ala-D-Ala)]n+1-diphosphoundecaprenol + undecaprenyl diphosphate (PBP4 is dispensable and that, as in other bacteria, its absence can be compensated for by the second class A PBP, PBP1); Listeria monocytogenes [Zawadzka-Skomial 2006]
- [GlcNAc-(1-4)-Mur2Ac(oyl-L-Ala-gamma-D-Glu-L-Lys-D-Ala-D-Ala)]n-diphosphoundecaprenol + GlcNAc-(1-4)-Mur2Ac(oyl-L-Ala-gamma-D-Glu-L-Lys-D-Ala-D-Ala)-diphosphoundecaprenol -> [GlcNAc-(1-4)-Mur2Ac(oyl-L-Ala-gamma-D-Glu-L-Lys-D-Ala-D-Ala)]n+1-diphosphoundecaprenol + undecaprenyl diphosphate (enzyme is involved in synthesis of peptidoglycan); Escherichia coli [Van Heijenoort 2001]
- [GlcNAc-(1-4)-Mur2Ac(oyl-L-Ala-gamma-D-Glu-L-Lys-D-Ala-D-Ala)]n-diphosphoundecaprenol + GlcNAc-(1-4)-Mur2Ac(oyl-L-Ala-gamma-D-Glu-L-Lys-D-Ala-D-Ala)-diphosphoundecaprenol -> [GlcNAc-(1-4)-Mur2Ac(oyl-L-Ala-gamma-D-Glu-L-Lys-D-Ala-D-Ala)]n+1-diphosphoundecaprenol + undecaprenyl diphosphate (gram-positive cocci have cell wall peptidoglycan which seems to be synthesized by penicillin-binding protein transpeptidases and a separate transglycosylase); Staphylococcus aureus, Micrococcus luteus, Micrococcus luteus SM1, Staphylococcus aureus SAK 101 [Park 1984]
- [GlcNAc-(1-4)-Mur2Ac(oyl-L-Ala-gamma-D-Glu-L-Lys-D-Ala-D-Ala)]n-diphosphoundecaprenol + GlcNAc-(1-4)-Mur2Ac(oyl-L-Ala-gamma-D-Glu-L-Lys-D-Ala-D-Ala)-diphosphoundecaprenol -> [GlcNAc-(1-4)-Mur2Ac(oyl-L-Ala-gamma-D-Glu-L-Lys-D-Ala-D-Ala)]n+1-diphosphoundecaprenol + undecaprenyl diphosphate (peptidoglycan-synthetic enzyme activities of penicillin-binding protein 3 may by involved in the process of cell division); Escherichia coli [Ishino 1981]
- [GlcNAc-(1->4)-Mur2Ac(oyl-L-Ala-gamma-D-Glu-L-Lys-D-Ala-D-Ala)]n-diphosphoundecaprenol + GlcNAc-(1->4)-Mur2Ac(oyl-L-Ala-gamma-D-Glu-L-Lys-D-Ala-D-Ala)-diphosphoundecaprenol -> [GlcNAc-(1->4)-Mur2Ac(oyl-L-Ala-gamma-D-Glu-L-Lys-D-Ala-D-Ala)]n+1-diphosphoundecaprenol + undecaprenyl diphosphate; Staphylococcus aureus, Escherichia coli, Streptococcus pneumoniae, Streptococcus pneumoniae ATCC BAA-334 [Dahmane 2018, Wang 2020, Karinou 2019, Egan 2016, Tsui 2016]
- [GlcNAc-(1->4)-Mur2Ac(oyl-L-Ala-gamma-D-Glu-L-Lys-D-Ala-D-Ala)]n-diphosphoundecaprenol + GlcNAc-(1->4)-Mur2Ac(oyl-L-Ala-gamma-D-Glu-L-Lys-D-Ala-D-Ala)-diphosphoundecaprenol -> [GlcNAc-(1->4)-Mur2Ac(oyl-L-Ala-gamma-D-Glu-L-Lys-D-Ala-D-Ala)]n+1-diphosphoundecaprenol + undecaprenyl diphosphate (i.e. lipid II); Staphylococcus aureus, Escherichia coli, Escherichia coli imp, Staphylococcus aureus ATCC 29213 [Mesleh 2016]
- additional information; comment, then products: the enzyme is both an amidase and an endopeptidase. The enzyme is a lytic transglycosylase that degrades the glycan strands of the peptidoglycan into disaccharide units. The enzyme binds the cell wall, but only cleaves the glycan strands after the stem peptides have been removed. The enzyme alone is unable to cleave purified peptidoglycan but needs the presence of SpoIIP (not stated); Bacillus subtilis [Morlot 2010]

Substrates and products:
- NMR and mass spectrometric analysis of enzyme-substrate binding; Staphylococcus aureus, Escherichia coli, Escherichia coli imp, Staphylococcus aureus ATCC 29213 [Mesleh 2016]
- PGT enzymes contain two substrate binding pockets flanking the enzymatic center. For a PGT enzyme in the process of extending the peptidoglycan chain, lipid II occupies the acceptor site, and the growing chain occupies the donor site and may extend through the enzyme's exit tunnel. Each round of catalysis results in the extension of the peptidoglycan chain by two saccharides and in the release of undecaprenyl diphosphate. Development of glycosyltransferase enzymatic activity and binding assays using the natural products moenomycin and vancomycin as model inhibitors; Escherichia coli, Escherichia coli imp [Mesleh 2016]
- development of glycosyltransferase enzymatic activity and binding assays using the natural products moenomycin and vancomycin as model inhibitors; Staphylococcus aureus, Staphylococcus aureus ATCC 29213 [Mesleh 2016]
- dimerized enzyme synthesizes murein with long glycan strands of an average length of more than 25 disaccharide units with almost 50% of the peptides being part of cross-links. PBP1B is also capable of synthesizing trimeric muropeptide structures; Escherichia coli [Bertsche 2005]
- fluorescence enzyme assay optimization and evaluation, detailed overview; Escherichia coli [Egan 2016]
- penicillin binding protein 1b has transglycosylase and transpeptidase activity; Escherichia coli [Chandrakala 2004]
- positive cooperativity between acceptor and donor sites of the peptidoglycan glycosyltransferase, mechanism of interaction with substrates, overview. At low concentrations the disaccharide compounds bind selectively to the acceptor site and increase the affinity of the donor site to moenomycin A by heteroallosteric activation leading to an increased MtgA binding response; Staphylococcus aureus [Bury 2015]
- the GTase enzyme converts lipid II substrate into glycan chains; Staphylococcus aureus [Dahmane 2018]
- the enzyme possesses peptidoglycan transglycosylase activity that lacks penicillin-binding activity; Streptococcus pneumoniae, Streptococcus pneumoniae R6cwl [Park 1985]
- the enzyme shows both transglycosylase and transpeptidase activities; Escherichia coli [Park 1985]
- the penicillin-binding protein 1B is a bifunctional murein synthase containing both a transpeptidase domain and a transglycosylasedomain, The protein is present in three forms: alpha, beta and gamma; Escherichia coli [Meisel 2003]
- utility of Lipid II and Lipid IV substrates to probe the mechanism of the enzyme; Escherichia coli [Zhang 2007]
- while isoform PBP1a is able to convert lipid IV (heptaprenyl-tetrasaccharide) to peptidoglycan in the absence of lipid II, isoform PBP1b does not use lipid IV as substrate unless lipid II is also present; Staphylococcus aureus, Escherichia coli, Enterococcus faecalis, Helicobacter pylori, Aquifex aeolicus, Escherichia coli BAS849 [Terrak 2008a]
- [GlcNAc-(1-4)-Mur2Ac(oyl-L-Ala-gamma-D-Glu-(L)-meso-diaminopimelic acid-(L)-D-Ala-D-Ala)]n-diphosphoundecaprenol + GlcNAc-(1-4)-Mur2Ac(oyl-L-Ala-gamma-D-Glu-(L)-meso-diaminopimelic acid-(L)-D-Ala-D-Ala)-diphosphoundecaprenol -> [GlcNAc-(1-4)-Mur2Ac(oyl-L-Ala-gamma-D-Glu-(L)-meso-diaminopimelic acid-(L)-D-Ala-D-Ala)]n+1-diphosphoundecaprenol + undecaprenyl diphosphate; Staphylococcus aureus, Escherichia coli, Enterococcus faecalis, Helicobacter pylori, Aquifex aeolicus, Escherichia coli BAS849 [Terrak 2008a, Terrak 2008b]
- [GlcNAc-(1-4)-Mur2Ac(oyl-L-Ala-gamma-D-Glu-L-Lys-D-Ala-D-Ala)]n-diphosphoundecaprenol + GlcNAc-(1-4)-Mur2Ac(oyl-L-Ala-gamma-D-Glu-(L)-meso-diaminopimelic acid-(L)-D-Ala-D-Ala)-diphosphoundecaprenol -> [GlcNAc-(1-4)-Mur2Ac(oyl-L-Ala-gamma-D-Glu-L-Lys-D-Ala-D-Ala)]n+1-diphosphoundecaprenol + undecaprenyl diphosphate; Staphylococcus aureus, Escherichia coli, Enterococcus faecalis, Helicobacter pylori, Aquifex aeolicus, Escherichia coli BAS849 [Terrak 2008a]
- [GlcNAc-(1-4)-Mur2Ac(oyl-L-Ala-gamma-D-Glu-L-Lys-D-Ala-D-Ala)]n-diphosphoundecaprenol + GlcNAc-(1-4)-Mur2Ac(oyl-L-Ala-gamma-D-Glu-L-Lys-D-Ala-D-Ala)-diphosphoundecaprenol -> [GlcNAc-(1-4)-Mur2Ac(oyl-L-Ala-gamma-D-Glu-L-Lys-D-Ala-D-Ala)]n+1-diphosphoundecaprenol + undecaprenyl diphosphate; Escherichia coli, Staphylococcus aureus, Micrococcus luteus, Micrococcus luteus SM1, Staphylococcus aureus SAK 101, Escherichia coli JA200/pLC19-19, Streptococcus pneumoniae, Streptococcus pneumoniae R6cwl, Aquifex aeolicus, Bacillus subtilis, Cereibacter sphaeroides, Mycobacterium tuberculosis, Caulobacter vibrioides, Staphylococcus aureus NCTC 8325 [Ishino 1981, Park 1984, Nakagawa 1984, Park 1985, Yuan 2008, Lovering 2008a, Perlstein 2010, Derouaux 2008, Lovering 2008b, Sung 2009]
- [GlcNAc-(1-4)-Mur2Ac(oyl-L-Ala-gamma-D-Glu-L-Lys-D-Ala-D-Ala)]n-diphosphoundecaprenol + GlcNAc-(1-4)-Mur2Ac(oyl-L-Ala-gamma-D-Glu-L-Lys-D-Ala-D-Ala)-diphosphoundecaprenol -> [GlcNAc-(1-4)-Mur2Ac(oyl-L-Ala-gamma-D-Glu-L-Lys-D-Ala-D-Ala)]n+1-diphosphoundecaprenol + undecaprenyl diphosphate (PBP1a and PBP1b have both transglycosylase and transpeptidase activity); Escherichia coli [Ramachandran 2006]
- [GlcNAc-(1-4)-Mur2Ac(oyl-L-Ala-gamma-D-Glu-L-Lys-D-Ala-D-Ala)]n-diphosphoundecaprenol + GlcNAc-(1-4)-Mur2Ac(oyl-L-Ala-gamma-D-Glu-L-Lys-D-Ala-D-Ala)-diphosphoundecaprenol -> [GlcNAc-(1-4)-Mur2Ac(oyl-L-Ala-gamma-D-Glu-L-Lys-D-Ala-D-Ala)]n+1-diphosphoundecaprenol + undecaprenyl diphosphate (enzyme synthesizes lysozyme-sensitive peptidoglycan from undecaprenyldiphosphoryl-disaccharide-pentapeptide); Priestia megaterium, Priestia megaterium 899 [Taku 1982]
- [GlcNAc-(1-4)-Mur2Ac(oyl-L-Ala-gamma-D-Glu-L-Lys-D-Ala-D-Ala)]n-diphosphoundecaprenol + GlcNAc-(1-4)-Mur2Ac(oyl-L-Ala-gamma-D-Glu-L-Lys-D-Ala-D-Ala)-diphosphoundecaprenol -> [GlcNAc-(1-4)-Mur2Ac(oyl-L-Ala-gamma-D-Glu-L-Lys-D-Ala-D-Ala)]n+1-diphosphoundecaprenol + undecaprenyl diphosphate (glycosyltransferase activity catalyzes glycan chain elongation from lipid II substrate undecaprenyl-pyrophosphoryl-N-acetylglucosamine-N-acetylmuramic acid-pentapeptide. PBP4 also catalyzes the aminolysis (D-Ala as acceptor) and hydrolysis of the thiolester donor substrate benzoyl-Gly-thioglycolate, indicating that PBP4 possesses both transpeptidase and carboxypeptidase activities); Listeria monocytogenes [Zawadzka-Skomial 2006]
- [GlcNAc-(1-4)-Mur2Ac(oyl-L-Ala-gamma-D-Glu-L-Lys-D-Ala-D-Ala)]n-diphosphoundecaprenol + GlcNAc-(1-4)-Mur2Ac(oyl-L-Ala-gamma-D-Glu-L-Lys-D-Ala-D-Ala)-diphosphoundecaprenol -> [GlcNAc-(1-4)-Mur2Ac(oyl-L-Ala-gamma-D-Glu-L-Lys-D-Ala-D-Ala)]n+1-diphosphoundecaprenol + undecaprenyl diphosphate (product: for isoform PBP1B, the limiting length of produced glycan chains is about 50 disaccharide units, whereas it is about 30 disaccharide units for isoform PBP1A); Escherichia coli [Wang 2008]
- [GlcNAc-(1-4)-Mur2Ac(oyl-L-Ala-gamma-D-Glu-L-Lys-D-Ala-D-Ala)]n-diphosphoundecaprenol + GlcNAc-(1-4)-Mur2Ac(oyl-L-Ala-gamma-D-Glu-L-Lys-D-Ala-D-Ala)-diphosphoundecaprenol -> [GlcNAc-(1-4)-Mur2Ac(oyl-L-Ala-gamma-D-Glu-L-Lys-D-Ala-D-Ala)]n+1-diphosphoundecaprenol + undecaprenyl diphosphate (product: for isoform PBP2, the limiting length of produced glycan chains is about 15 disaccharide units); Staphylococcus aureus [Wang 2008]
- [GlcNAc-(1-4)-Mur2Ac(oyl-L-Ala-gamma-D-Glu-L-Lys-D-Ala-D-Ala)]n-diphosphoundecaprenol + GlcNAc-(1-4)-Mur2Ac(oyl-L-Ala-gamma-D-Glu-L-Lys-D-Ala-D-Ala)-diphosphoundecaprenol -> [GlcNAc-(1-4)-Mur2Ac(oyl-L-Ala-gamma-D-Glu-L-Lys-D-Ala-D-Ala)]n+1-diphosphoundecaprenol + undecaprenyl diphosphate (product: for isoform PBP2A, the limiting length of produced glycan chains is about 15 disaccharide units); Enterococcus faecalis [Wang 2008]
- [GlcNAc-(1-4)-Mur2Ac(oyl-L-Ala-gamma-D-Glu-L-Lys-D-Ala-D-Ala)]n-diphosphoundecaprenol + GlcNAc-(1-4)-Mur2Ac(oyl-L-Ala-gamma-D-Glu-L-Lys-D-Ala-D-Ala)-diphosphoundecaprenol -> [GlcNAc-(1-4)-Mur2Ac(oyl-L-Ala-gamma-D-Glu-L-Lys-D-Ala-D-Ala)]n+1-diphosphoundecaprenol + undecaprenyl diphosphate (the enzyme catalyzes the assembly of lipid-transported N-acetylglucosaminyl-beta-1,4-N-acetylmuramoyl-L-Ala-gamma-D-Glu-meso-(diaminopimelic acid)-D-Ala-D-Ala units (lipid II) into linear peptidoglycan chains. These units are linked, at C1 of N-acetylmuramic acid, to a C55 undecaprenyl diphosphate. In an in vitro assay, lipid II functions both as a glycosyl donor and as a glycosyl acceptor substrate. Using substrate analogues, it is suggested that the specificity of the enzyme for the glycosyl donor substrate differs from that for the acceptor. The donor substrate requires the presence of both N-acetylglucosamine and MurNAc and a reactive group on C1 of the MurNAc and does not absolutely require the lipid chain which can be replaced by uridine. The enzyme appears to prefer an acceptor substrate containing a polyprenyl pyrophosphate on C1 of the MurNAc sugar); Escherichia coli [Fraipont 2006]
- [phenyl-4(n)-3H]benzylpenicillin -> ?; Pseudomonas aeruginosa [de Leon 2010]
- the enzyme is both an amidase and an endopeptidase. The enzyme is a lytic transglycosylase that degrades the glycan strands of the peptidoglycan into disaccharide units. The enzyme binds the cell wall, but only cleaves the glycan strands after the stem peptides have been removed. The enzyme alone is unable to cleave purified peptidoglycan but needs the presence of SpoIIP; products: (not stated); Bacillus subtilis [Morlot 2010]
- undecaprenyl-diphosphoryl-MurNAc-(L-Ala-gamma-D-Glu-meso-(diaminopimelic acid)-D-Ala-D-Ala)-GlcNAc + undecaprenyl-diphosphoryl-MurNAc-(L-Ala-gamma-D-Glu-meso-(diaminopimelic acid)-D-Ala-D-Ala)-GlcNAc -> ?; Staphylococcus aureus [Terrak 2006]

Metals and ions:
- no divalent cation requirement; Escherichia coli [Nakagawa 1984]
- Ca2+ (10 mM, stimulation); Staphylococcus aureus [Terrak 2006]
- Ca2+ (enhances activity of full-length enzyme and truncated variants); Escherichia coli [Barrett 2004]
- Ca2+ (required); Escherichia coli [Mesleh 2016]
- Mg2+ (50 mM, required for optimal activity); Staphylococcus aureus [Terrak 2006]
- Mg2+ (enhances activity of full-length enzyme and truncated variants); Escherichia coli [Barrett 2004]
- Mg2+ (no stimulation); Priestia megaterium, Staphylococcus aureus, Micrococcus luteus [Taku 1982, Park 1984]
- Mg2+ (required); Escherichia coli [Egan 2016]
- Mg2+ (slight stimulation); Escherichia coli [Nakagawa 1984]
- Mn2+ (10 mM required for optimal activity); Staphylococcus aureus [Terrak 2006]
- Mn2+ (enhances activity of full-length enzyme and truncated variants); Escherichia coli [Barrett 2004]
- Mn2+ (required); Staphylococcus aureus [Mesleh 2016]

Activators (+):
- no activation by cephalexin, nocardicin A or mecillinam; Escherichia coli [Nakagawa 1984]
- benzylpenicillin (stimulation, in the presence of 15% methanol, not at higher methanol concentrations or in the presence of deoxycholate); Escherichia coli [Nakagawa 1984]
- deoxycholate; Priestia megaterium [Taku 1982]
- Dimethylsulfoxide (activation, in the absence of methanol, inhibits in the presence of 0.05% sarkosyl); Escherichia coli [Nakagawa 1984]
- DMSO (20% DMSO has a positive effect on the GTase rate of PBP1B, particularly at the higher Triton X-100 concentration of 0.2%. At higher Triton X-100 concentration in the presence of 20% DMSO the stimulation of PBP1B by LpoB is only 1.6fold); Escherichia coli [Egan 2016]
- EDTA (stimulation in the presence of high concentrations of methanol and detergents); Escherichia coli [Nakagawa 1984]
- Imipenem (stimulation, in the presence of 15% methanol, not at higher methanol concentrations or in the presence of deoxycholate); Escherichia coli [Nakagawa 1984]
- RodA (RodA is required for isoform PBP2 activity); Escherichia coli [Lovering 2008a]
- Sarkosyl (activation); Escherichia coli [Nakagawa 1984]
- Sodium 1,2-cyclohexanediamine-N,N,N',N'-tetraacetic acid (stimulation in the presence of high concentrations of methanol and detergents); Escherichia coli [Nakagawa 1984]
- sodium deoxycholate (0.05-0.1%, activation); Escherichia coli [Nakagawa 1984]
- Triton X-100; Escherichia coli [Park 1985]
- Triton X-100 (activation, 0.05%); Escherichia coli [Nakagawa 1984]
- Triton X-100 (inhibits at 0.1%); Escherichia coli [Nakagawa 1984]
- Triton X-100 (up to 0.6%); Streptococcus pneumoniae [Park 1985]

References:
[Taku 1982] Taku, A.; Stuckey, M.; Fan, D.P. Purification of the peptidoglycan transglycosylase of Bacillus megaterium (1982), J. Biol. Chem., 257, 5018-5022.
[Ishino 1981] Ishino, F.; Matsuhashi, M. Peptidoglycan synthetic enzyme activities of highly purified penicillin-binding protein 3 in Escherichia coli: a septum-forming reaction sequence (1981), Biochem. Biophys. Res. Commun., 101, 905-911.
[Park 1984] Park, W.; Matsuhashi, M. Staphylococcus aureus and Micrococcus luteus peptidoglycan transglycosylases that are not penicillin-binding proteins (1984), J. Bacteriol., 157, 538-544.
[Nakagawa 1984] Nakagawa, J.; Tamaki, S.; Tomioka, S.; Matsuhashi, M. Functional biosynthesis of cell wall peptidoglycan by polymorphic bifunctional polypeptides. Penicillin-binding protein 1Bs of Escherichia coli with activities of transglycosylase and transpeptidase (1984), J. Biol. Chem., 259, 13937-13946.
[Park 1985] Park, W.; Seto, H.; Hakenbeck, R.; Matsuhashi, M. Major peptidoglycan transglycosylase activity in Streptococcus pneumoniae that is not a penicillin-binding protein (1985), FEMS Microbiol. Lett., 27, 45-48.
[Van Heijenoort 2001] Van Heijenoort, J. Formation of the glycan chains in the synthesis of bacterial peptidoglycan (2001), Glycobiology, 11, 25R-36R.
[Chandrakala 2004] Chandrakala, B.; Shandil, R.K.; Mehra, U.; Ravishankar, S.; Kaur, P.; Usha, V.; Joe, B.; deSousa, S.M. High-throughput screen for inhibitors of transglycosylase and/or transpeptidase activities of Escherichia coli penicillin binding protein 1b (2004), Antimicrob. Agents Chemother., 48, 30-40.
[Stefanova 2003] Stefanova, M.E.; Tomberg, J.; Olesky, M.; Holtje, J.V.; Gutheil, W.G.; Nicholas, R.A. Neisseria gonorrhoeae penicillin-binding protein 3 exhibits exceptionally high carboxypeptidase and beta-lactam binding activities (2003), Biochemistry, 42, 14614-14625.
[Barrett 2004] Barrett, D.S.; Chen, L.; Litterman, N.K.; Walker, S. Expression and characterization of the isolated glycosyltransferase module of Escherichia coli PBP1b (2004), Biochemistry, 43, 12375-12381.
[Garneau 2004] Garneau, S.; Qiao, L.; Chen, L.; Walker, S.; Vederas, J.C. Synthesis of mono- and disaccharide analogs of moenomycin and lipid II for inhibition of transglycosylase activity of penicillin-binding protein 1b (2004), Bioorg. Med. Chem., 12, 6473-6494.
[Meisel 2003] Meisel, U.; Holtje, J.V.; Vollmer, W. Overproduction of inactive variants of the murein synthase PBP1B causes lysis in Escherichia coli (2003), J. Bacteriol., 185, 5342-5348.
[Bertsche 2005] Bertsche, U.; Breukink, E.; Kast, T.; Vollmer, W. In vitro murein (peptidoglycan) synthesis by dimers of the bifunctional transglycosylase-transpeptidase PBP1B from Escherichia coli (2005), J. Biol. Chem., 280, 38096-38101.
[Terrak 1999] Terrak, M.; Ghosh, T.G.; van Heijenoort, J.; et al. The catalytic, glycosyl transferase and acyl transferase modules of the cell wall peptidoglycan-polymerizing penicillin-binding protein 1b of Escherichia coli (1999), Mol. Microbiol., 34, 350-364.
[Ramachandran 2006] Ramachandran, V.; Chandrakala, B.; Kumar, V.P.; Usha, V.; Solapure, S.M.; de Sousa, S.M. Screen for inhibitors of the coupled transglycosylase-transpeptidase of peptidoglycan biosynthesis in Escherichia coli (2006), Antimicrob. Agents Chemother., 50, 1425-1432.
[Fraipont 2006] Fraipont, C.; Sapunaric, F.; Zervosen, A.; Auger, G.; Devreese, B.; Lioux, T.; Blanot, D.; Mengin-Lecreulx, D.; Herdewijn, P.; van Beeumen, J.; Frere, J.M.; Nguyen-Disteche, M. Glycosyl transferase activity of the Escherichia coli penicillin-binding protein 1b: specificity profile for the substrate (2006), Biochemistry, 45, 4007-4013.
[Offant 2006] Offant, J.; Michoux, F.; Dermiaux, A.; Biton, J.; Bourne, Y. Functional characterization of the glycosyltransferase domain of penicillin-binding protein 1a from Thermotoga maritima (2006), Biochim. Biophys. Acta, 1764, 1036-1042.
[Zhang 2007] Zhang, Y.; Fechter, E.J.; Wang, T.A.; Barrett, D.; Walker, S.; Kahne, D.E. Synthesis of heptaprenyl-lipid IV to analyze peptidoglycan glycosyltransferases (2007), J. Am. Chem. Soc., 129, 3080-3081.
[Zawadzka-Skomial 2006] Zawadzka-Skomial, J.; Markiewicz, Z.; Nguyen-Disteche, M.; Devreese, B.; Frere, J.M.; Terrak, M. Characterization of the bifunctional glycosyltransferase/acyltransferase penicillin-binding protein 4 of Listeria monocytogenes (2006), J. Bacteriol., 188, 1875-1881.
[Terrak 2006] Terrak, M.; Nguyen-Disteche, M. Kinetic characterization of the monofunctional glycosyltransferase from Staphylococcus aureus (2006), J. Bacteriol., 188, 2528-2532.
[Yuan 2007] Yuan, Y.; Barrett, D.; Zhang, Y.; Kahne, D.; Sliz, P.; Walker, S. Crystal structure of a peptidoglycan glycosyltransferase suggests a model for processive glycan chain synthesis (2007), Proc. Natl. Acad. Sci. USA, 104, 5348-5353.
[Yuan 2008] Yuan, Y.; Fuse, S.; Ostash, B.; Sliz, P.; Kahne, D.; Walker, S. Structural analysis of the contacts anchoring moenomycin to peptidoglycan glycosyltransferases and implications for antibiotic design (2008), ACS Chem. Biol., 3, 429-436.
[Terrak 2008a] Terrak, M. Peptidoglycan glycosyltransferase inhibition: New perspectives for an old target (2008), Anti-Infect. Agents Med. Chem., 7, 180-192.
[Izdebski 2008] Izdebski, R.; Rutschmann, J.; Fiett, J.; Sadowy, E.; Gniadkowski, M.; Hryniewicz, W.; Hakenbeck, R. Highly variable penicillin resistance determinants PBP 2x, PBP 2b, and PBP 1a in isolates of two Streptococcus pneumoniae clonal groups, Poland23F-16 and Poland6B-20 (2008), Antimicrob. Agents Chemother., 52, 1021-1027.
[Lovering 2008a] Lovering, A.L.; Gretes, M.; Strynadka, N.C. Structural details of the glycosyltransferase step of peptidoglycan assembly (2008), Curr. Opin. Struct. Biol., 18, 534-543.
[Shuel 2009] Shuel, M.L.; Tsang, R.S. Canadian beta-lactamase-negative Haemophilus influenzae isolates showing decreased susceptibility toward ampicillin have significant penicillin binding protein 3 mutations (2009), Diagn. Microbiol. Infect. Dis., 63, 379-383.
[Wang 2008] Wang, T.S.; Manning, S.A.; Walker, S.; Kahne, D. Isolated peptidoglycan glycosyltransferases from different organisms produce different glycan chain lengths (2008), J. Am. Chem. Soc., 130, 14068-14069.
[Perlstein 2010] Perlstein, D.; Wang, T.; Doud, E.; Kahne, D.; Walker, S. The role of the substrate lipid in processive glycan polymerization by the peptidoglycan glycosyltransferases (2010), J. Am. Chem. Soc., 132, 48-49.
[Derouaux 2008] Derouaux, A.; Wolf, B.; Fraipont, C.; Breukink, E.; Nguyen-Disteche, M.; Terrak, M. The monofunctional glycosyltransferase of Escherichia coli localizes to the cell division site and interacts with penicillin-binding protein 3, FtsW, and FtsN (2008), J. Bacteriol., 190, 1831-1834.
[Terrak 2008b] Terrak, M.; Sauvage, E.; Derouaux, A.; Dehareng, D.; Bouhss, A.; Breukink, E.; Jeanjean, S.; Nguyen-Disteche, M. Importance of the conserved residues in the peptidoglycan glycosyltransferase module of the class A penicillin-binding protein 1b of Escherichia coli (2008), J. Biol. Chem., 283, 28464-28470.
[Lovering 2008b] Lovering, A.L.; De Castro, L.; Strynadka, N.C. Identification of dynamic structural motifs involved in peptidoglycan glycosyltransfer (2008), J. Mol. Biol., 383, 167-177.
[Sung 2009] Sung, M.T.; Lai, Y.T.; Huang, C.Y.; Chou, L.Y.; Shih, H.W.; Cheng, W.C.; Wong, C.H.; Ma, C. Crystal structure of the membrane-bound bifunctional transglycosylase PBP1b from Escherichia coli (2009), Proc. Natl. Acad. Sci. USA, 106, 8824-8829.
[Bandara 2009] Bandara, A.; Schurig, G.; Sriranganathan, N.; Prasad, R.; Boyle, S. The putative penicillin-binding proteins 1 and 2 are important for viability, growth and cell morphology of Brucella melitensis (2009), Vet. Microbiol., 133, 387-393.
[Morlot 2010] Morlot, C.; Uehara, T.; Marquis, K.; Bernhardt, T.; Rudner, D. A highly coordinated cell wall degradation machine governs spore morphogenesis in Bacillus subtilis (2010), Genes Dev., 24, 411-422.
[de Leon 2010] de Leon, S.R.; Daniels, K.; Clarke, A.J. Production and purification of the penicillin-binding protein 3 from Pseudomonas aeruginosa (2010), Protein Expr. Purif., 73, 177-183.
[Bury 2015] Bury, D.; Dahmane, I.; Derouaux, A.; Dumbre, S.; Herdewijn, P.; Matagne, A.; Breukink, E.; Mueller-Seitz, E.; Petz, M.; Terrak, M. Positive cooperativity between acceptor and donor sites of the peptidoglycan glycosyltransferase (2015), Biochem. Pharmacol., 93, 141-150.
[Wang 2014] Wang, Y.; Chan, F.Y.; Sun, N.; Lui, H.K.; So, P.K.; Yan, S.C.; Chan, K.F.; Chiou, J.; Chen, S.; Abagyan, R.; Leung, Y.C.; Wong, K.Y. Structure-based design, synthesis, and biological evaluation of isatin derivatives as potential glycosyltransferase inhibitors (2014), Chem. Biol. Drug Des., 84, 685-696.
[Mesleh 2016] Mesleh, M.F.; Rajaratnam, P.; Conrad, M.; Chandrasekaran, V.; Liu, C.M.; Pandya, B.A.; Hwang, Y.S.; Rye, P.T.; Muldoon, C.; Becker, B.; Zuegg, J.; Meutermans, W.; Moy, T.I. Targeting bacterial cell wall peptidoglycan synthesis by inhibition of glycosyltransferase activity (2016), Chem. Biol. Drug Des., 87, 190-199.
[Egan 2015] Egan, A.J.; Biboy, J.; vant Veer, I.; Breukink, E.; Vollmer, W. Activities and regulation of peptidoglycan synthases (2015), Philos. Trans. R. Soc. Lond. B Biol. Sci., 370, 20150031.
[Dahmane 2018] Dahmane, I.; Montagner, C.; Matagne, A.; Dumbre, S.; Herdewijn, P.; Terrak, M. Peptidoglycan glycosyltransferase-ligand binding assay based on tryptophan fluorescence quenching (2018), Biochimie, 152, 1-5 .
[Wang 2020] Wang, Y.; Cheong, W.L.; Liang, Z.; So, L.Y.; Chan, K.F.; So, P.K.; Chen, Y.W.; Wong, W.L.; Wong, K.Y. Hydrophobic substituents on isatin derivatives enhance their inhibition against bacterial peptidoglycan glycosyltransferase activity (2020), Bioorg. Chem., 97, 103710 .
[Karinou 2019] Karinou, E.; Schuster, C.F.; Pazos, M.; Vollmer, W.; Gruendling, A. Inactivation of the monofunctional peptidoglycan glycosyltransferase SgtB allows Staphylococcus aureus to survive in the absence of lipoteichoic acid (2019), J. Bacteriol., 201, e00574-18 .
[Egan 2016] Egan, A.J.; Vollmer, W. Continuous fluorescence assay for peptidoglycan glycosyltransferases (2016), Methods Mol. Biol., 1440, 171-184 .
[Tsui 2016] Tsui, H.C.; Zheng, J.J.; Magallon, A.N.; Ryan, J.D.; Yunck, R.; Rued, B.E.; Bernhardt, T.G.; Winkler, M.E. Suppression of a deletion mutation in the gene encoding essential PBP2b reveals a new lytic transglycosylase involved in peripheral peptidoglycan synthesis in Streptococcus pneumoniae D39 (2016), Mol. Microbiol., 100, 1039-1065 .